Organism: Homo sapiens

Regulation collected from pathway and interaction resources:
- CD47 (Leukocyte surface antigen CD47) activates [this gene product] [HPMR, HPRD, Wang; PMID 11980922, 10397731, 8550562, 9169439]
- CD36 (Platelet glycoprotein 4) inhibits [this gene product] [Cui2007, HPRD, KEGG, Lit-BM-17, Wang; PMID 10487979, 10772961, 23640500]
- ELANE (Neutrophil elastase) activates [this gene product] [HPRD, Wang; PMID 8463250]
- FGF2 (Fibroblast growth factor 2) inhibits [this gene product] [Cellinker, Wang; PMID 30168023]
- PRMT6 (Protein arginine N-methyltransferase 6) inhibits [this gene product] [SPIKE; PMID 19509293]
- SLC7A5 (Large neutral amino acids transporter small subunit 1) acts on [this gene product] [Cellinker; PMID 10196234]
- TGFB1 (Transforming growth factor beta-1 proprotein) activates [this gene product] [HPRD, Wang; PMID 1550960]
- Signalling regulators without a cited paper, each inhibits [this gene product]: FGF8, HGF, VWF [Wang]; ID1, MIR17HG [KEGG]
- Signalling regulators without a cited paper, each activates [this gene product]: IL18, TP53 [Wang]
- TP53 (Cellular tumor antigen p53) induces transcription of [this gene product] [ExTRI, GEREDB, KEGG, RegNetwork, SIGNOR, TRED, TRRUST, DoRothEA confidence A; PMID 10029407, 10101800, 10224095, 10719731, 12609716, 12719977, 16406676, 19826414, 22028325, 24195060, 7521539, 9017002, 9833779, 9849855]
- EGR1 (Early growth response protein 1) represses transcription of [this gene product] [ExTRI, GEREDB, JASPAR, PAZAR, Pavlidis2021, RegNetwork, TRED, DoRothEA confidence A; PMID 18757417, 20635349, 24053448, 7798257]
- FOSB+JUN complex represses transcription of [this gene product] [ExTRI, GEREDB, NTNU.Curated, TFactS; PMID 10340386, 14683523, 15365249, 16598380]
- FOSB+JUNB complex represses transcription of [this gene product] [ExTRI, GEREDB, NTNU.Curated, TFactS; PMID 10340386, 14683523, 15365249, 16598380]
- FOSB+JUND complex represses transcription of [this gene product] [ExTRI, GEREDB, NTNU.Curated, TFactS; PMID 10340386, 14683523, 15365249, 16598380]
- FOSL1+JUN complex represses transcription of [this gene product] [ExTRI, GEREDB, NTNU.Curated, TFactS; PMID 10340386, 14683523, 15365249, 16598380]
- FOSL1+JUNB complex represses transcription of [this gene product] [ExTRI, GEREDB, NTNU.Curated, TFactS; PMID 10340386, 14683523, 15365249, 16598380]
- FOSL1+JUND complex represses transcription of [this gene product] [ExTRI, GEREDB, NTNU.Curated, TFactS; PMID 10340386, 14683523, 15365249, 16598380]
- FOSL2+JUN complex represses transcription of [this gene product] [ExTRI, GEREDB, NTNU.Curated, TFactS; PMID 10340386, 14683523, 15365249, 16598380]
- FOSL2+JUNB complex represses transcription of [this gene product] [ExTRI, GEREDB, NTNU.Curated, TFactS; PMID 10340386, 14683523, 15365249, 16598380]
- FOSL2+JUND complex represses transcription of [this gene product] [ExTRI, GEREDB, NTNU.Curated, TFactS; PMID 10340386, 14683523, 15365249, 16598380]
- FOS+JUN complex represses transcription of [this gene product] [ExTRI, GEREDB, NTNU.Curated, TFactS; PMID 10340386, 14683523, 15365249, 16598380]
- FOS+JUNB complex represses transcription of [this gene product] [ExTRI, GEREDB, NTNU.Curated, TFactS; PMID 10340386, 14683523, 15365249, 16598380]
- FOS+JUND complex represses transcription of [this gene product] [ExTRI, GEREDB, NTNU.Curated, TFactS; PMID 10340386, 14683523, 15365249, 16598380]
- JUN complex represses transcription of [this gene product] [ExTRI, GEREDB, NTNU.Curated, TFactS; PMID 10340386, 14683523, 15365249, 16598380]
- JUNB complex represses transcription of [this gene product] [ExTRI, GEREDB, NTNU.Curated, TFactS; PMID 10340386, 14683523, 15365249, 16598380]
- JUNB+JUND complex represses transcription of [this gene product] [ExTRI, GEREDB, NTNU.Curated, TFactS; PMID 10340386, 14683523, 15365249, 16598380]
- JUND complex represses transcription of [this gene product] [ExTRI, GEREDB, NTNU.Curated, TFactS; PMID 10340386, 14683523, 15365249, 16598380]
- JUN+JUNB complex represses transcription of [this gene product] [ExTRI, GEREDB, NTNU.Curated, TFactS; PMID 10340386, 14683523, 15365249, 16598380]
- JUN+JUND complex represses transcription of [this gene product] [ExTRI, GEREDB, NTNU.Curated, TFactS; PMID 10340386, 14683523, 15365249, 16598380]
- MYC (Myc proto-oncogene protein) represses transcription of [this gene product] [ARACNe-GTEx, ENCODE-distal, ExTRI, TFactS, DoRothEA confidence A; PMID 10871348, 14519204, 18583030, 20876797]
- WT1 (Wilms tumor protein) activates (majority of sources) or inhibits [this gene product] [ExTRI, RegNetwork, TRED, TRRUST, DoRothEA confidence A; PMID 10340386, 15542786, 15618543]
- ID1 (DNA-binding protein inhibitor ID-1) represses transcription of [this gene product] [ExTRI, GEREDB, TFactS; PMID 12498716, 19710505]
- JUN (Transcription factor Jun) induces transcription of [this gene product] [ExTRI, NTNU.Curated, TFactS, DoRothEA confidence D; PMID 10340386, 15365249]
- SMAD4 (SMAD family member 4) induces transcription of [this gene product] [ExTRI, GEREDB, NTNU.Curated; PMID 12622415, 18505344]
- USF2 (Upstream stimulatory factor 2) induces transcription of [this gene product] [ExTRI, RegNetwork, TRED, TRRUST, DoRothEA confidence A; PMID 15184388, 20410211]
- AR (Androgen receptor) regulates transcription of [this gene product] [HTRIdb; PMID 20610535]
- ATF1 (Cyclic AMP-dependent transcription factor ATF-1) represses transcription of [this gene product] [ExTRI, NTNU.Curated; PMID 17409099]
- CEBPZ (CCAAT/enhancer-binding protein zeta) induces transcription of [this gene product] [HTRI, HTRIdb, DoRothEA confidence D; PMID 18275041]
- CREB1 (Cyclic AMP-responsive element-binding protein 1) represses transcription of [this gene product] [Pavlidis2021, TFactS, TRRD, DoRothEA confidence D; PMID 27281481]
- CUX1 (Homeobox protein cut-like 1) induces transcription of [this gene product] [Pavlidis2021; PMID 19635798]
- CUX1 (Protein CASP) induces transcription of [this gene product] [Pavlidis2021; PMID 19635798]
- DMTF1 (Cyclin-D-binding Myb-like transcription factor 1) induces transcription of [this gene product] [Pavlidis2021, SIGNOR; PMID 19816943]
- E2F1 (Transcription factor E2F1) induces transcription of [this gene product] [ExTRI, NTNU.Curated, PAZAR, Pavlidis2021, ReMap, TFactS, TRRUST, DoRothEA confidence A; PMID 20976175]
- ETS1 (Protein C-ets-1) represses transcription of [this gene product] [ARACNe-GTEx, ExTRI, HOCOMOCO, NTNU.Curated, PAZAR, ReMap, DoRothEA confidence A; PMID 23933487]
- ETS2 (Protein C-ets-2) represses transcription of [this gene product] [NTNU.Curated; PMID 23933487]
- GC (Vitamin D-binding protein) regulates transcription of [this gene product] [PAZAR; PMID 7798257]
- NR1I2 (Nuclear receptor subfamily 1 group I member 2) induces transcription of [this gene product] [TRRUST, DoRothEA confidence D; PMID 21072196]
- NR4A2 (Nuclear receptor subfamily 4 group A member 2) represses transcription of [this gene product] [ExTRI, NTNU.Curated; PMID 23933487]
- PGR (Progesterone receptor) induces transcription of [this gene product] [ExTRI, GEREDB, NTNU.Curated; PMID 19570906]
- RUNX2 (Runt-related transcription factor 2) induces transcription of [this gene product] [ExTRI, NTNU.Curated; PMID 23846726]
- RUNX3 (Runt-related transcription factor 3) induces transcription of [this gene product] [ExTRI, NTNU.Curated; PMID 23846726]
- SNAI1 (Zinc finger protein SNAI1) represses transcription of [this gene product] [ARACNe-GTEx, TRRUST, DoRothEA confidence A; PMID 19874710]
- SP1 (Transcription factor Sp1) induces transcription of [this gene product] [ENCODE-distal, ExTRI, TFactS; PMID 24053448]
- USF1 (Upstream stimulatory factor 1) induces transcription of [this gene product] [ExTRI, NTNU.Curated, RegNetwork, TRED, DoRothEA confidence D; PMID 15184388]
- YY1 (Transcriptional repressor protein YY1) represses transcription of [this gene product] [ExTRI, NTNU.Curated, TFactS, DoRothEA confidence D; PMID 15365249]
- hsa-miR-19a targets the mRNA of [this gene product] [miRTarBase, miRecords; PMID 34745323, 20299512]
- hsa-miR-1290 targets the mRNA of [this gene product] [miRTarBase; PMID 35975203]
- hsa-miR-182-5p targets the mRNA of [this gene product] [miRTarBase; PMID 24053448]
- hsa-miR-221 targets the mRNA of [this gene product] [miRTarBase; PMID 37720423]
- hsa-miR-27b targets the mRNA of [this gene product] [miRTarBase; PMID 24177325]
- hsa-miR-30a-3p targets the mRNA of [this gene product] [miRTarBase; PMID 16239240]
- hsa-miR-4443 targets the mRNA of [this gene product] [miRTarBase; PMID 33681892]
- Small molecules without a cited paper, each acts on [this gene product]: 444795, 451668 [CancerDrugsDB]
- Binding partners, no direction known: COL1A1 [BioGRID, HINT, HPRD; PMID 3571333, 19542224]; COL7A1 [BioGRID, HINT, HPRD; PMID 9840442, 18254948]; IGFBP5 [HINT, HPRD; PMID 10698186, 15700281]; JAG1 [HINT, HPRD; PMID 15258909, 18254948]; LAMB3 [HINT, HPRD; PMID 18254948, 9840442]; SPARC [HPRD, InnateDB; PMID 2745554, 3402455]

Intercellular roles and location: adhesion, cell surface ligand, ecm, extracellular, intracellular, ligand, ligand regulator, matrix adhesion, receptor, secreted

Target: THBS1
Identifier: P07996
Protein name: Thrombospondin-1